Relations of Homo sapiens MFN2 in Comparative Toxicogenomics Database, through Pathway Commons
This database curates links between chemicals and genes. Its gene-to-gene pairs are inferred by rule, often only because both genes are linked to the same chemical, so the cited papers may not show a direct effect.

MFN2 catalyses a step that precedes the step catalysed by F2 [PMID 2030746, 24898700, 35288162]; GJA1 [PMID 17687502, 24898700]; IL1B [PMID 24898700]; INS [PMID 24898700]; OAS1 [PMID 15732009, 24898700]; PANX1 [PMID 19213873, 24898700].
MFN2 changes the state of ATP5PF [PMID 15949477, 24898700]; BCL2 [PMID 17136320, 24898700]; BID [PMID 19464277, 23660334, 24898700]; CASP3 [PMID 19464277, 23660334, 24898700, 26884717]; CYCS [PMID 21160028]; IL2 [PMID 22429591, 24898700]; MAPK8 [PMID 28215578]; MAPK9 [PMID 28215578]; MMP2 [PMID 11929863, 17561096, 24898700]; PARP1 [PMID 24100277, 24898700]; PRNP [PMID 19697239, 24898700]; PTK2 [PMID 16124896, 17888894, 19464277, 22440610, 22710416, 23660334 and 2 more]; TP53 [PMID 17136320, 22886373, 24898700].
MFN2 controls expression of CASP3 [PMID 25416777]; GPX4 [PMID 32593899]; IL1B [PMID 32593899]; IL6 [PMID 32593899]; PTGS2 [PMID 32593899]; TNF [PMID 32593899].
MFN2 controls production of ATP [PMID 24898700]; reactive oxygen species [PMID 24898700].
MFN2 has its expression controlled by INS; MIR34A [PMID 28302704]; TNF.
MFN2 has its state changed by CAPN1.
MFN2 is affected by 1,1,1-Trichloro-2-(o-chlorophenyl)-2-(p-chlorophenyl)ethane [PMID 19371625]; 2,2',4,4'-Tetrabromodiphenyl ether [PMID 30714368]; 3-chloropropane-1,2-diol [PMID 33651226, 35149085]; 4,4'-sulfonyldiphenol [PMID 34186270]; 4-phenylbutyric acid [PMID 33651226]; 5-fluorouracil [PMID 16584549, 30518710]; 5-methyl-4-oxido-2-pyrazin-4-iumcarboxylic acid [PMID 25352640]; AM-251 [PMID 16500647]; Bardoxolone methyl [PMID 35929395]; CCCP [PMID 28940366]; Calpeptin [PMID 25416777]; Galactose [PMID 28302704]; Glucose [PMID 33962019]; N-acetyl-L-cysteine [PMID 37084995]; Polystyrenes [PMID 37084995]; Resveratrol [PMID 17438283, 19371625]; Rosiglitazone [PMID 24898700]; Zinc deficiency [PMID 18593933]; aflatoxin B1 [PMID 30157460]; all-trans-retinoic acid [PMID 17151820, 33167477]; aristolochic acid A [PMID 33212167]; benzo[a]pyrene [PMID 27901495, 30157460]; benzo[a]pyrene diol epoxide I [PMID 35940284]; benzo[e]pyrene [PMID 30157460]; bisphenol A [PMID 34186270].
MFN2 is affected by butanal [PMID 26079696]; cadmium atom [PMID 35301059]; carnosic acid [PMID 31705926]; cobalt dichloride [PMID 19320972]; crocidolite asbestos [PMID 17331233]; cyclosporin A [PMID 27989131]; desferrioxamine B [PMID 33962019]; diosgenin [PMID 35149085]; doxorubicin [PMID 19915844, 26678157, 29729358, 29803840, 29966675, 30831132 and 1 more]; efavirenz [PMID 28940366]; entinostat [PMID 27188386]; fenbendazole [PMID 35569513]; fenofibrate [PMID 32730863]; fructose [PMID 32730863]; genistein [PMID 19371625]; hexadecanoic acid [PMID 32730863]; homocysteine [PMID 33751715]; ivermectin [PMID 32959892]; melatonin [PMID 33962019]; metformin [PMID 36764371]; methapyrilene [PMID 30157460]; oxidopamine [PMID 31705926]; paracetamol [PMID 21420995, 33387578]; perfluorooctanoic acid [PMID 26879310]; pyrroloquinoline quinone [PMID 30240821].
MFN2 is affected by rotenone [PMID 23186747, 24792327, 26770656, 28940366, 30240821, 31926197 and 1 more]; sodium arsenite [PMID 29361514, 32593899, 34032870]; thapsigargin [PMID 28223344, 28940366]; trans-piceid [PMID 31926197]; valproic acid [PMID 29501571]; vanillic acid [PMID 36764371]; zearalenone [PMID 19371625].
MFN2 is in a complex with ERN1.